Organism: Homo sapiens

Receptors in cell-cell communication lists:
- [this ligand] (Kin of IRRE-like protein 1): listed by NicheNet v2

Ligand: KIRREL1
Protein name: Kin of IRRE-like protein 1